# CSRP3
Type: protein
Organism: Homo sapiens
Identifier: P50461
Protein name: Cysteine and glycine-rich protein 3

Targets:
CSRP3 up-regulates the activity of MYF6 by binding. PMID 9234731
CSRP3 up-regulates the activity of MYOD1 by binding. PMID 9234731
CSRP3 up-regulates the activity of MYOG by binding. PMID 9234731